Pathway figure: VvMYBA2r and VvMYBA2w alleles of the MYBA2 locus in the regulation of anthocyanin biosynthesis for molecular breeding of grape (Vitis spp.) skin coloration
Paper: The role of VvMYBA2r and VvMYBA2w alleles of the MYBA2 locus in the regulation of anthocyanin biosynthesis for molecular breeding of grape (Vitis spp.) skin coloration. Songtao Jiu, et al. Plant Biotechnol J. 2021 Jun;19(6):1216-1239. PMC8196647, F8

Caption: Summary of the possible implication of R2R3‐MYB transcription factors in the regulatory mechanisms of the flavonoid pathway during grape development. The roles of VvMYBA2r, VvMYB5a, VvMYB5b, VvMYBPA1, VvMYBPA2, VvMYBPAR and VvMYBA1 were assigned according to gene expression levels during berry development together with functional characterization data presented in this article for VvMYBA2r, in Deluc et al. () for VvMYB5a, in Deluc et al. () for VvMYB5b, in Bogs et al. () for VvMYBPA1, in Terrier et al. () for VvMYBPA2, in Koyama et al. () for VvMYBPAR and in Walker et al. () for VvMYBA1. According to several previous studies, VvMYB5a, VvMYB5b, VvMYBPA1 and VvMYBPA2 appear to be particularly involved in the regulation of PA synthesis before veraison in seed and skin tissues. At veraison, PA synthesis is complete, and anthocyanin synthesis begins in pericarp cells where UFGT gene expression is specifically regulated by VvMYBA1 and VvMYBA2r, whereas genes encoding enzymes of the general flavonoid pathway required for anthocyanidin synthesis appear to be regulated by VvMYB5b. Abbreviations are as follows: PAL, phenylalanine ammonia‐lyase; C4H, Cinnamate 4‐hydroxylase; 4CL, 4 coumarate: CoA ligase; CHS, chalcone synthase; CHI, chalcone isomerase; F3H, flavanone‐3‐beta‐hydroxylase; F3’H, flavonoid 3′‐hydroxylase; F3’,5’H, flavonoid 3′5′‐hydroxylase; FLS, flavonol synthase; DFR, dihydroflavonol 4‐reductase; LAR, leucoanthocyanidin reductase; ANR, anthocyanidin reductase; LDOX, leucoanthocyanidin dioxygenase; UFGT, UDP glucose‐flavonoid 3‐O‐glucosyltransferase; OMT, O‐methyltransferase; SK, shikimate kinase; and DHD/SDH, 3‐dehydroquinate dehydratase/shikimate 5‐dehydrogenase. The values, calculated as log2 gene expression levels throughout berry development, are represented as blue, green, yellow and red. The berry samples were harvested at 15, 30, 45, 60, 75 and 95 days after anthesis (DAA).
